borrelidin
Cricetulus griseus, Comparative Toxicogenomics Database, MeSH C005066

Borrelidin results in decreased activity of protein:
- TARS1 (PMID 6746646)

Interactions in context:
- TARS1 protein results in decreased susceptibility to borrelidin (PMID 2747635, 6746646, 6946478)
